Tramadol Action Action Pathway
Source: PathBank, through Pathway Commons. Organism: Homo sapiens.
These relations were computed from reaction records, so a cited paper may support only one of the underlying steps.

Binary relations derived from the pathway's reactions:
- Each of ABCC8, KCND2, KCNE2, KCNH2, KCNIP2 catalyses a step that precedes the step catalysed by ATP1A1, ATP1A2, ATP1A3, ATP1A4, ATP1B1, ATP1B2, ATP1B3, FXYD2 [PMID 2430951, 2477373, 2559024, 2838329, 8798450, 8918259 and 64 more].
- ALG10B catalyses a step that precedes the step catalysed by ATP1A1, ATP1A2, ATP1A3, ATP1A4, ATP1B1, ATP1B2, ATP1B3, FXYD2.
- Each of ATP1A1, ATP1A2, ATP1A3, ATP1A4, ATP1B1, ATP1B2, ATP1B3, FXYD2 catalyses a step that precedes the step catalysed by CHRNA4, CHRNB2, SCN10A, SCN1B, SCN5A [PMID 1309946, 1325650, 2430951, 2477373, 2559024, 2838329 and 51 more]; SNTA1, SNTB1, SNTB2.
- Each of CHRNA4, CHRNB2 catalyses a step that precedes the step catalysed by ATP1A1, ATP1A2, ATP1A3, ATP1A4, ATP1B1, ATP1B2, ATP1B3, FXYD2 [PMID 1309946, 1325650, 2430951, 2477373, 2559024, 2838329 and 51 more].
- Each of ABCC8, KCND2, KCNE2, KCNH2, KCNIP2 controls transport of the chemical potassium(1+) [PMID 9023774, 9230439, 9452476, 9831708, 10025409, 10219239 and 51 more].
- ALG10B controls transport of the chemical potassium(1+).
- Each of CACNA1A, CACNB1, GRIN1, GRIN2A, ORAI1 controls transport of the chemical calcium(2+) [PMID 1309948, 2457808, 2844759, 5961668, 6218823, 8107964 and 49 more].
- Each of CACNA1C, CACNA2D2 controls transport of the chemical calcium(2+) [PMID 1309948, 2457808, 2844759, 5961668, 6218823, 7641683 and 63 more].
- Each of CACNA1G, CACNA1H, GRIN3A, KCNQ2, KCNQ3, KCNQ4, KCNQ5 controls transport of the chemical calcium(2+).
- Each of CHRNA4, CHRNB2 controls transport of the chemical sodium(1+) [PMID 1309946, 1325650, 7720699, 8626462, 8987816, 9037075 and 38 more]; potassium(1+); calcium(2+) [PMID 1309948, 2457808, 2844759, 5961668, 6218823, 8107964 and 49 more].
- Each of SCN10A, SCN1B, SCN5A controls transport of the chemical sodium(1+) [PMID 1309946, 1325650, 7720699, 8626462, 8987816, 9037075 and 38 more].
- Each of SNTA1, SNTB1, SNTB2 controls transport of the chemical sodium(1+).
- Found in complexes with one another: ATP1A1, ATP1A2, ATP1A3, ATP1A4, ATP1B1, ATP1B2, ATP1B3, FXYD2 [PMID 14681455, 18075585, 19542013, 21228272, 25772291, 35803952 and 1 more].
- Found in complexes with one another: CACNA1A, CACNA2D2, CACNB1.
- Found in complexes with one another: GRIN1, GRIN2A, GRIN3A [PMID 14681455, 18184566, 19793963, 22246434, 24386575, 25556790 and 1 more].
- Found in complexes with one another: CHRNA4, CHRNB2 [PMID 12202488].
- Found in complexes with one another: KCND2, KCNIP2 [PMID 11747815, 14681455].
- Found in complexes with one another: SCN10A, SCN1B.

Genes (36): ABCC8, ALG10B, ATP1A1, ATP1A2, ATP1A3, ATP1A4, ATP1B1, ATP1B2, ATP1B3, CACNA1A, CACNA1C, CACNA1G, CACNA1H, CACNA2D2, CACNB1, CHRNA4, CHRNB2, FXYD2, GRIN1, GRIN2A, GRIN3A, KCND2, KCNE2, KCNH2, KCNIP2, KCNQ2, KCNQ3, KCNQ4, KCNQ5, ORAI1, SCN10A, SCN1B, SCN5A, SNTA1, SNTB1, SNTB2
Small molecules (3): calcium(2+); potassium(1+); sodium(1+)